MNXR162886: Triacylglycerol acyl hydrolase(18:1/18:2/18:2)

Reaction: Diacylglycerol(plasmodium,C18:0,C18:0) + (9Z)-octadecenoate = 1,2-dioctadecanoyl-3-(9Z-octadecenoyl)-sn-glycerol + H2O
Not balanced or not checked.
Compounds:
- Diacylglycerol(plasmodium,C18:0,C18:0) (MNXM1092769; biggM:dag_pf_18_0_18_0)
- (9Z)-octadecenoate (MNXM1364393; chebi:30823), C18H33O2, charge -1, SMILES CCCCCCCC/C=C\CCCCCCCC(=O)[O-]
- 1,2-dioctadecanoyl-3-(9Z-octadecenoyl)-sn-glycerol (MNXM1094239; biggM:tag_pf_18_0_18_0_18_1)
- H2O (WATER; mnx:WATER), H2O, charge 0, SMILES [H]O[H]

The same reaction in each source database:
- BiGG TAGAH_pf_18_0_18_0_18_1 (Triacylglycerol acyl hydrolase(18:1/18:2/18:2)): H+ + Octadecenoate (n-C18:1) + Diacylglycerol(plasmodium,C18:0,C18:0) = H2O H2O + 1,2-dioctadecanoyl-3-(9Z-octadecenoyl)-sn-glycerol
